Enzyme: (-)-endo-fenchol synthase
EC 4.2.3.10
Class: Lyases > Carbon-oxygen lyases > Acting on phosphates
Systematic name: geranyl-diphosphate diphosphate-lyase [cyclizing, (-)-endo-fenchol-forming]
Also called: (-)-endo-fenchol cyclase; geranyl pyrophosphate:(-)-endo-fenchol cyclase

Reaction
* geranyl diphosphate + H2O = (-)-endo-fenchol + diphosphate

Reactions in KEGG
* Geranyl diphosphate + H2O <=> (-)-endo-Fenchol + Diphosphate (R02004)

Substrates
* geranyl diphosphate; H2O

Products
* (-)-endo-fenchol; diphosphate

Pathways
* Monoterpenoid biosynthesis (map00902)
* Biosynthesis of secondary metabolites (map01110)

Comment
* (3R)-Linalyl diphosphate is an intermediate in the reaction

Orthologs
* (-)-endo-fenchol synthase (K15097)

History
* EC 4.2.3.10 created 1992 as EC 4.6.1.8, transferred 2000 to EC 4.2.3.10

References
* Croteau R et al. Monoterpene biosynthesis: mechanistic evaluation of the geranyl pyrophosphate:(-)-endo-fenchol cyclase from fennel (Foeniculum vulgare). Arch Biochem Biophys 269:507-16 (1989) PMID:2919880
* Croteau R et al. Biosynthesis of monoterpenes. Stereochemistry of the enzymatic cyclization of geranyl pyrophosphate to (-)-endo-fenchol. J Biol Chem 263:15449-53 (1988) PMID:3170591
